MNXR160699: Photon absorption (680-700nm)

Reaction: 9 Photosystem I excited chlorophyll A, Qy band (long wavelength) [side 1] + Photosystem II excited chlorophyll A, Qy band (long wavelength) [side 1] = 10 Photon (680nm-700nm) [side 2] + 10 Chlorophyll a [side 1]
Not balanced or not checked. Transport between compartments.
Compounds:
- Photosystem I excited chlorophyll A, Qy band (long wavelength) (MNXM1092694; biggM:chla_qy1_exc)
- Photosystem II excited chlorophyll A, Qy band (long wavelength) (MNXM1092695; biggM:chla_qy2_exc)
- Photon (680nm-700nm) (MNXM1093994; biggM:photon690)
- Chlorophyll a (MNXM736583; biggM:cholphya)

The same reaction in each source database:
- BiGG PHOA690um (Photon absorption (680-700nm)): 0.9 Photosystem I excited chlorophyll A, Qy band (long wavelength) [cytosol] + 0.1 Photosystem II excited chlorophyll A, Qy band (long wavelength) [cytosol] = Chlorophyll a [cytosol] + Photon (680nm-700nm) [extracellular]
